Tadalafil
Rattus norvegicus, Comparative Toxicogenomics Database, MeSH D000068581

Tadalafil results in decreased expression of mRNA:
- Il1b, Tnf (PMID 16368379)

Tadalafil results in increased activity of protein:
- G6pd (PMID 24911673)

Tadalafil results in decreased activity of protein:
- Gcg (PMID 24911673)

Interactions in context:
- Tadalafil inhibits the reaction [[Aflatoxin B1 co-treated with Ethanol] results in increased expression of ABCG2 mRNA] (PMID 35608386)
- Tadalafil inhibits the reaction [Epinephrine results in decreased expression of ADIPOQ protein] (PMID 29233027)
- Tadalafil inhibits the reaction [[Aflatoxin B1 co-treated with Ethanol] results in increased expression of AKT1 mRNA] (PMID 35608386)
- Sildenafil Citrate promotes the reaction [Tadalafil inhibits the reaction [Streptozocin results in increased expression of BAX mRNA]] (PMID 20574430)
- Tadalafil inhibits the reaction [Cisplatin results in increased expression of BAX mRNA] (PMID 32621855)
- Tadalafil inhibits the reaction [Streptozocin results in increased expression of BAX mRNA] (PMID 20574430)
- Tadalafil promotes the reaction [Sildenafil Citrate inhibits the reaction [Streptozocin results in increased expression of BAX mRNA]] (PMID 20574430)
- Testosterone promotes the reaction [Sildenafil Citrate promotes the reaction [Tadalafil inhibits the reaction [Streptozocin results in increased expression of BAX mRNA]]] (PMID 20574430)
- Testosterone promotes the reaction [Tadalafil inhibits the reaction [Streptozocin results in increased expression of BAX mRNA]] (PMID 20574430)
- Testosterone promotes the reaction [Tadalafil promotes the reaction [Sildenafil Citrate inhibits the reaction [Streptozocin results in increased expression of BAX mRNA]]] (PMID 20574430)
- zinc protoporphyrin inhibits the reaction [Tadalafil inhibits the reaction [Cisplatin results in increased expression of BAX mRNA]] (PMID 32621855)
- Sildenafil Citrate promotes the reaction [Tadalafil inhibits the reaction [Streptozocin results in decreased expression of BCL2 mRNA]] (PMID 20574430)
- Tadalafil inhibits the reaction [Cisplatin results in decreased expression of BCL2 protein] (PMID 32621855)
- Tadalafil inhibits the reaction [Streptozocin results in decreased expression of BCL2 mRNA] (PMID 20574430)
- Tadalafil promotes the reaction [Sildenafil Citrate inhibits the reaction [Streptozocin results in decreased expression of BCL2 mRNA]] (PMID 20574430)
- Testosterone promotes the reaction [Sildenafil Citrate promotes the reaction [Tadalafil inhibits the reaction [Streptozocin results in decreased expression of BCL2 mRNA]]] (PMID 20574430)
- Testosterone promotes the reaction [Tadalafil inhibits the reaction [Streptozocin results in decreased expression of BCL2 mRNA]] (PMID 20574430)
- Testosterone promotes the reaction [Tadalafil promotes the reaction [Sildenafil Citrate inhibits the reaction [Streptozocin results in decreased expression of BCL2 mRNA]]] (PMID 20574430)
- zinc protoporphyrin inhibits the reaction [Tadalafil inhibits the reaction [Cisplatin results in decreased expression of BCL2 protein]] (PMID 32621855)
- Tadalafil inhibits the reaction [Cisplatin results in increased expression of CASP3 mRNA] (PMID 32621855)
- Tadalafil inhibits the reaction [Epinephrine results in increased expression of CASP3 protein] (PMID 29233027)
- zinc protoporphyrin inhibits the reaction [Tadalafil inhibits the reaction [Cisplatin results in increased expression of CASP3 mRNA]] (PMID 32621855)
- Tadalafil inhibits the reaction [Cisplatin results in decreased expression of CAT protein] (PMID 32621855)
- zinc protoporphyrin inhibits the reaction [Tadalafil inhibits the reaction [Cisplatin results in decreased expression of CAT protein]] (PMID 32621855)
- Tadalafil inhibits the reaction [Aflatoxin B1 results in increased activity of GOT1 protein] (PMID 35608386)
- Tadalafil inhibits the reaction [Aflatoxin B1 results in increased activity of GPT protein] (PMID 35608386)
- Tadalafil inhibits the reaction [[Aflatoxin B1 co-treated with Ethanol] results in increased expression of HIF1A protein] (PMID 35608386)
- Tadalafil promotes the reaction [Cisplatin results in increased expression of HMOX1 mRNA] (PMID 32621855)
- Tadalafil promotes the reaction [Cisplatin results in increased expression of HMOX1 protein] (PMID 32621855)
- zinc protoporphyrin inhibits the reaction [Tadalafil promotes the reaction [Cisplatin results in increased expression of HMOX1 protein]] (PMID 32621855)
- Tadalafil inhibits the reaction [Oxygen deficiency results in increased expression of IL1B mRNA] (PMID 16368379)
- Tadalafil inhibits the reaction [[Aflatoxin B1 co-treated with Ethanol] results in increased expression of LDHA mRNA] (PMID 35608386)
- Tadalafil inhibits the reaction [[Aflatoxin B1 co-treated with Ethanol] results in increased expression of MYC mRNA] (PMID 35608386)
- Tadalafil promotes the reaction [Cisplatin results in increased expression of NFE2L2 mRNA] (PMID 32621855)
- Tadalafil inhibits the reaction [Cisplatin results in increased expression of NOS2 mRNA] (PMID 32621855)
- zinc protoporphyrin inhibits the reaction [Tadalafil inhibits the reaction [Cisplatin results in increased expression of NOS2 mRNA]] (PMID 32621855)
- Tadalafil inhibits the reaction [[Ethanol co-treated with Aflatoxin B1] results in increased expression of PFKFB3 mRNA] (PMID 35608386)
- Tadalafil inhibits the reaction [Aflatoxin B1 results in increased expression of SLC2A1 mRNA] (PMID 35608386)
- Tadalafil inhibits the reaction [[Aflatoxin B1 co-treated with Ethanol] results in increased expression of TGFB1 mRNA] (PMID 35608386)
- Tadalafil inhibits the reaction [Cisplatin results in increased expression of TNF protein] (PMID 32621855)
- Tadalafil inhibits the reaction [Oxygen deficiency results in increased expression of TNF mRNA] (PMID 16368379)
- zinc protoporphyrin inhibits the reaction [Tadalafil inhibits the reaction [Cisplatin results in increased expression of TNF protein]] (PMID 32621855)
- Tadalafil inhibits the reaction [Aflatoxin B1 results in increased expression of VEGFA mRNA] (PMID 35608386)

Effects on cell and tissue processes:
- Tadalafil inhibits the reaction [Aflatoxin B1 results in increased alkaline phosphatase activity], in Serum (PMID 35608386)
- Tadalafil inhibits the reaction [Epinephrine results in increased apoptotic chromosome condensation], in Myocytes, Cardiac, Cell Nucleus (PMID 29233027)
- Tadalafil results in decreased apoptotic process, in Dentate Gyrus (PMID 21056623)
- Tadalafil results in increased cell population proliferation, in Dentate Gyrus (PMID 21056623)
- Tadalafil results in increased cell population proliferation, in Brain, Neurons (PMID 16959227)
- Tadalafil results in increased glucokinase activity, in Liver (PMID 24911673)
- Tadalafil results in increased glucose-6-phosphatase activity, in Liver (PMID 24911673)
- Tadalafil inhibits the reaction [[Aflatoxin B1 affects glucose metabolic process] which results in decreased abundance of Glucose], in Blood (PMID 35608386)
- Tadalafil inhibits the reaction [Cisplatin results in increased glutathione metabolic process], in Testis (PMID 32621855)
- Tadalafil inhibits the reaction [[Cisplatin results in increased glutathione metabolic process] which results in decreased abundance of Glutathione], in Testis (PMID 32621855)
- Tadalafil inhibits the reaction [[Epinephrine affects glutathione metabolic process] which results in decreased abundance of Glutathione], in Serum (PMID 29233027)
- zinc protoporphyrin inhibits the reaction [Tadalafil inhibits the reaction [Cisplatin results in increased glutathione metabolic process]], in Testis (PMID 32621855)
- zinc protoporphyrin inhibits the reaction [Tadalafil inhibits the reaction [[Cisplatin results in increased glutathione metabolic process] which results in decreased abundance of Glutathione]], in Testis (PMID 32621855)
- Tadalafil inhibits the reaction [Cyclic AMP results in increased glycogen catabolic process], in Liver (PMID 24911673)
- Tadalafil inhibits the reaction [GCG protein results in increased glycogen catabolic process], in Liver (PMID 24911673)
- Tadalafil results in decreased glycogen phosphorylase activity, in Liver (PMID 24911673)
- Tadalafil inhibits the reaction [Epinephrine results in increased inflammatory response], in Heart (PMID 29233027)
- Tadalafil inhibits the reaction [[Aflatoxin B1 co-treated with Ethanol] results in increased lactate dehydrogenase activity], in Liver (PMID 35608386)
- Tadalafil inhibits the reaction [[[Aflatoxin B1 co-treated with Ethanol] affects lactate metabolic process] which results in increased abundance of Lactic Acid], in Liver (PMID 35608386)
- Tadalafil inhibits the reaction [[Epinephrine affects lipid catabolic process] which results in increased abundance of Malondialdehyde], in Serum (PMID 29233027)
- Tadalafil inhibits the reaction [Cisplatin results in increased lipid oxidation], in Testis (PMID 32621855)
- Tadalafil inhibits the reaction [[Cisplatin results in increased lipid oxidation] which results in increased abundance of Malondialdehyde], in Testis (PMID 32621855)
- zinc protoporphyrin inhibits the reaction [Tadalafil inhibits the reaction [Cisplatin results in increased lipid oxidation]], in Testis (PMID 32621855)
- zinc protoporphyrin inhibits the reaction [Tadalafil inhibits the reaction [[Cisplatin results in increased lipid oxidation] which results in increased abundance of Malondialdehyde]], in Testis (PMID 32621855)
- Tadalafil results in increased mitotic cell cycle, in Cerebral Cortex, Blood Vessels, Endothelial Cells (PMID 16959227)
- Tadalafil inhibits the reaction [Epinephrine results in increased necrotic cell death], in Heart (PMID 29233027)
- Tadalafil inhibits the reaction [Cisplatin results in increased negative regulation of flagellated sperm motility], in Spermatozoa (PMID 32621855)
- zinc protoporphyrin inhibits the reaction [Tadalafil inhibits the reaction [Cisplatin results in increased negative regulation of flagellated sperm motility]], in Spermatozoa (PMID 32621855)
- Tadalafil inhibits the reaction [Cisplatin results in increased negative regulation of organ growth], in Testis (PMID 32621855)
- Tadalafil inhibits the reaction [Cisplatin results in increased negative regulation of organ growth], in Epididymis (PMID 32621855)
- zinc protoporphyrin inhibits the reaction [Tadalafil inhibits the reaction [Cisplatin results in increased negative regulation of organ growth]], in Testis (PMID 32621855)
- zinc protoporphyrin inhibits the reaction [Tadalafil inhibits the reaction [Cisplatin results in increased negative regulation of organ growth]], in Epididymis (PMID 32621855)
- Tadalafil inhibits the reaction [Cisplatin results in increased negative regulation of testosterone secretion], in Serum (PMID 32621855)
- zinc protoporphyrin inhibits the reaction [Tadalafil inhibits the reaction [Cisplatin results in increased negative regulation of testosterone secretion]], in Serum (PMID 32621855)
- Tadalafil inhibits the reaction [[Epinephrine affects nitric oxide metabolic process] which results in increased abundance of Nitric Oxide], in Serum (PMID 29233027)
- Tadalafil inhibits the reaction [Cisplatin results in increased positive regulation of apoptotic process], in Testis (PMID 32621855)
- zinc protoporphyrin inhibits the reaction [Tadalafil inhibits the reaction [Cisplatin results in increased positive regulation of apoptotic process]], in Testis (PMID 32621855)
- Tadalafil inhibits the reaction [Cisplatin results in increased positive regulation of inflammatory response], in Testis (PMID 32621855)
- zinc protoporphyrin inhibits the reaction [Tadalafil inhibits the reaction [Cisplatin results in increased positive regulation of inflammatory response]], in Testis (PMID 32621855)
- Tadalafil inhibits the reaction [Cisplatin results in increased positive regulation of nitric oxide biosynthetic process], in Testis (PMID 32621855)
- zinc protoporphyrin inhibits the reaction [Tadalafil inhibits the reaction [Cisplatin results in increased positive regulation of nitric oxide biosynthetic process]], in Testis (PMID 32621855)
- Tadalafil results in increased pyruvate kinase activity, in Liver (PMID 24911673)
- Tadalafil inhibits the reaction [Epinephrine affects regulation of heart rate], in Heart (PMID 29233027)
- Tadalafil inhibits the reaction [Cisplatin results in decreased spermatogenesis], in Testis (PMID 32621855)
- zinc protoporphyrin inhibits the reaction [Tadalafil inhibits the reaction [Cisplatin results in decreased spermatogenesis]], in Testis (PMID 32621855)
- Tadalafil inhibits the reaction [[Aflatoxin B1 affects urea metabolic process] which results in increased abundance of Urea], in Serum (PMID 35608386)
- Tadalafil inhibits the reaction [Oxygen deficiency results in increased vasoconstriction], in Pulmonary Artery (PMID 16368379)
- Tadalafil inhibits the reaction [Phenylephrine results in increased vasoconstriction], in Pulmonary Artery (PMID 16368379)
- Tadalafil results in increased vasodilation, in Pulmonary Artery (PMID 16368379)
